Complex: Elongator holoenzyme complex
Organism: Schizosaccharomyces pombe 972h-
Complex Portal accession: CPX-25728

N-acetyltransferase which acts to form modified wobble uridines in tRNA, such as 5-methoxycarbonylmethyl-uridine (mcm5U), 5-methoxycarbonylmethyl-2-thio-uridine (mcm5s2U), and 5-carbamoylmethyl-uridine (ncm5U). These sites influence the recognition rate and affinity between incoming tRNAs and codons in the A site of the translating ribosome, stablizing transient pausing events thus supporting proper domain folding of the nascent polypeptide chains during the elongation phase of the ribosome‐mediated translation process.

Gene Ontology: N-acetyltransferase activity (GO:0008080); regulation of translation (GO:0006417); tRNA wobble uridine modification (GO:0002098); tRNA binding (GO:0000049); elongator holoenzyme complex (GO:0033588)

Components:
- elp3 (Elongator complex protein 3, UniProt O14023)
- elp1 (Elongator complex protein 1, UniProt O59704)
- elp6 (Elongator complex protein 6 homolog, UniProt O74385)
- iki1 (Elongator complex protein 5, UniProt O94495)
- elp2 (Elongator complex protein 2, UniProt O94533)
- elp4 (Elongator complex protein 4, UniProt Q9USP1)

EC: 2.3.1.311
Rhea reactions: RHEA:61020
Evidence: biological system reconstruction evidence based on inference from background scientific knowledge used in manual assertion (ECO:0005547)
References: PMID 22768388